L-histidine biosynthesis in Thiobacillus denitrificans (strain ATCC 25259 / T1)

Class: Amino-acid biosynthesis

Sub-pathway: L-histidine from 5-phospho-alpha-D-ribose 1-diphosphate
Step 1 of 9: ATP phosphoribosyltransferase, gene hisG (Tbd_1890), UniProt Q3SHP3, EC 2.4.2.17
  1-(5-phospho-beta-D-ribosyl)-ATP + diphosphate = 5-phospho-alpha-D-ribose 1-diphosphate + ATP [RHEA:18473]
  Location: Cytoplasm
  Function: Catalyzes the condensation of ATP and 5-phosphoribose 1-diphosphate to form N'-(5'-phosphoribosyl)-ATP (PR-ATP). Has a crucial role in the pathway because the rate of histidine biosynthesis seems to be controlled primarily by regulation of HisG enzymatic activity.
  Evidence for the pathway: by sequence model
Step 1 of 9: ATP phosphoribosyltransferase regulatory subunit, gene hisZ (Tbd_0606), UniProt Q3SL58
  Location: Cytoplasm
  Function: Required for the first step of histidine biosynthesis. May allow the feedback regulation of ATP phosphoribosyltransferase activity by histidine.
  Evidence for the pathway: by sequence model
Step 2 of 9: Phosphoribosyl-ATP pyrophosphatase, gene hisE (Tbd_1706), UniProt Q3SI69, EC 3.6.1.31
  1-(5-phospho-beta-D-ribosyl)-ATP + H2O = 1-(5-phospho-beta-D-ribosyl)-5'-AMP + diphosphate + H(+) [RHEA:22828]
  Location: Cytoplasm
  Evidence for the pathway: by sequence model
Step 3 of 9: Phosphoribosyl-AMP cyclohydrolase, gene hisI (Tbd_1707), UniProt Q3SEU9, EC 3.5.4.19
  1-(5-phospho-beta-D-ribosyl)-5'-AMP + H2O = 1-(5-phospho-beta-D-ribosyl)-5-[(5-phospho-beta-D-ribosylamino)methylideneamino]imidazole-4-carboxamide [RHEA:20049]
  Cofactors: Mg(2+), Zn(2+)
  Location: Cytoplasm
  Evidence for the pathway: by sequence model
Step 4 of 9: 1-(5-phosphoribosyl)-5-[(5-phosphoribosylamino)methylideneamino] imidazole-4-carboxamide isomerase, gene hisA (Tbd_1709), UniProt Q3SEU7, EC 5.3.1.16
  1-(5-phospho-beta-D-ribosyl)-5-[(5-phospho-beta-D-ribosylamino)methylideneamino]imidazole-4-carboxamide = 5-[(5-phospho-1-deoxy-D-ribulos-1-ylimino)methylamino]-1-(5-phospho-beta-D-ribosyl)imidazole-4-carboxamide [RHEA:15469]
  Location: Cytoplasm
  Evidence for the pathway: by sequence model
Step 5 of 9: Imidazole glycerol phosphate synthase subunit HisF, gene hisF (Tbd_1708), UniProt Q3SEU8, EC 4.3.2.10
  5-[(5-phospho-1-deoxy-D-ribulos-1-ylimino)methylamino]-1-(5-phospho-beta-D-ribosyl)imidazole-4-carboxamide + L-glutamine = D-erythro-1-(imidazol-4-yl)glycerol 3-phosphate + 5-amino-1-(5-phospho-beta-D-ribosyl)imidazole-4-carboxamide + L-glutamate + H(+) [RHEA:24793]
  Location: Cytoplasm
  Evidence for the pathway: by sequence model
Step 5 of 9: Imidazole glycerol phosphate synthase subunit HisH, gene hisH (Tbd_1710), UniProt Q3SEU6, EC 4.3.2.10, 3.5.1.2
  5-[(5-phospho-1-deoxy-D-ribulos-1-ylimino)methylamino]-1-(5-phospho-beta-D-ribosyl)imidazole-4-carboxamide + L-glutamine = D-erythro-1-(imidazol-4-yl)glycerol 3-phosphate + 5-amino-1-(5-phospho-beta-D-ribosyl)imidazole-4-carboxamide + L-glutamate + H(+) [RHEA:24793]
  L-glutamine + H2O = L-glutamate + NH4(+) [RHEA:15889]
  Location: Cytoplasm
  Function: IGPS catalyzes the conversion of PRFAR and glutamine to IGP, AICAR and glutamate. The HisH subunit catalyzes the hydrolysis of glutamine to glutamate and ammonia as part of the synthesis of IGP and AICAR. The resulting ammonia molecule is channeled to the active site of HisF.
  Evidence for the pathway: by sequence model
Step 6 of 9: Imidazoleglycerol-phosphate dehydratase, gene hisB (Tbd_1711), UniProt Q3SEU5, EC 4.2.1.19
  D-erythro-1-(imidazol-4-yl)glycerol 3-phosphate = 3-(imidazol-4-yl)-2-oxopropyl phosphate + H2O [RHEA:11040]
  Location: Cytoplasm
  Evidence for the pathway: by sequence model
Step 7 of 9: Histidinol-phosphate aminotransferase 1, gene hisC1 (Tbd_0952), UniProt Q3SK85, EC 2.6.1.9
  L-histidinol phosphate + 2-oxoglutarate = 3-(imidazol-4-yl)-2-oxopropyl phosphate + L-glutamate [RHEA:23744]
  Cofactors: pyridoxal 5'-phosphate
  Evidence for the pathway: by sequence model
Step 7 of 9: Histidinol-phosphate aminotransferase 2, gene hisC2 (Tbd_1712), UniProt Q3SI68, EC 2.6.1.9
  L-histidinol phosphate + 2-oxoglutarate = 3-(imidazol-4-yl)-2-oxopropyl phosphate + L-glutamate [RHEA:23744]
  Cofactors: pyridoxal 5'-phosphate
  Evidence for the pathway: by sequence model
Step 9 of 9: Histidinol dehydrogenase, gene hisD (Tbd_1713), UniProt Q3SI67, EC 1.1.1.23
  L-histidinol + 2 NAD(+) + H2O = L-histidine + 2 NADH + 3 H(+) [RHEA:20641]
  Cofactors: Zn(2+)
  Function: Catalyzes the sequential NAD-dependent oxidations of L-histidinol to L-histidinaldehyde and then to L-histidine.
  Evidence for the pathway: by sequence model
